Organism: Oryza sativa
Source: GreenCells
Tissue: root

Markers from single-cell data (lncRNA) (109):
- XLOC_000829
- XLOC_000028
- OSAT_LNC001271
- XLOC_001358
- OSAT_LNC001451
- XLOC_001613
- XLOC_000098
- XLOC_001851
- OSAT_LNC001918
- OSAT_LNC000862
- XLOC_000853
- XLOC_002109
- OSAT_LNC000162
- OSAT_LNC000524
- OSAT_LNC001628
- XLOC_000055
- XLOC_001146
- OSAT_LNC000455
- XLOC_001187
- XLOC_001057
- XLOC_000835
- OSAT_LNC001465
- OSAT_LNC000040
- XLOC_001496
- XLOC_001309
- XLOC_000734
- XLOC_001043
- OSAT_LNC000441
- XLOC_001689
- XLOC_000995
- OSAT_LNC001816
- OSAT_LNC000157
- OSAT_LNC001862
- XLOC_000817
- OSAT_LNC000163
- XLOC_000843
- XLOC_002350
- XLOC_000875
- LOC_Os12r26473
- OSAT_LNC000858
- LOC_Os04r08075
- OSAT_LNC000625
- OSAT_LNC000656
- OSAT_LNC001491
- XLOC_001532
- OSAT_LNC000021
- OSAT_LNC000478
- OSAT_LNC000997
- OSAT_LNC000892
- XLOC_000710
- OSAT_LNC000109
- LOC_Os01r41043
- OSAT_LNC000130
- OSAT_LNC000345
- LOC_Os04r24515
- OSAT_LNC000294
- OSAT_LNC001378
- OSAT_LNC001135
- OSAT_LNC001335
- LOC_Os11r13132
- OSAT_LNC000887
- OSAT_LNC001212
- OSAT_LNC001481
- OSAT_LNC001875
- OSAT_LNC001434
- OSAT_LNC001653
- XLOC_000083
- OSAT_LNC000507
- OSAT_LNC000444
- OSAT_LNC000898
- XLOC_000001
- OSAT_LNC000262
- XLOC_001651
- OSAT_LNC001419
- OSAT_LNC001516
- LOC_Os06r39902
- XLOC_000658
- OSAT_LNC001731
- OSAT_LNC001475
- LOC_Os03r39735
- XLOC_000277
- OSAT_LNC000043
- OSAT_LNC001765
- OSAT_LNC000432
- OSAT_LNC000576
- OSAT_LNC000630
- OSAT_LNC000396
- XLOC_000221
- XLOC_000308
- OSAT_LNC001591
- OSAT_LNC000222
- XLOC_000039
- OSAT_LNC000220
- XLOC_001890
- XLOC_001766
- XLOC_001002
- OSAT_LNC001625
- XLOC_001073
- XLOC_000450
- OSAT_LNC000993
- OSAT_LNC000844
- OSAT_LNC001913
- OSAT_LNC000863
- OSAT_LNC001552
- OSAT_LNC000813
- XLOC_000497
- XLOC_000451
- XLOC_002051
- LOC_Os01r38218

Cell type: Root vascular system, root
